EC 2.4.1.73, lipopolysaccharide glucosyltransferase II (SABIO-RK enzyme)
Other names: UDP-glucose:galactosyl-lipopolysaccharide alpha-D-glucosyltransferase; uridine diphosphoglucose-galactosylpolysaccharide glucosyltransferase
Class: Transferases > Glycosyltransferases > Hexosyltransferases

Reactions measured:
- UDPglucose + Lipopolysaccharide <-> UDP + D-Glucosyllipopolysaccharide
- UDPglucose + Lipopolysaccharide <-> UDP + alpha-D-Glucosyllipopolysaccharide